Pathway: XMP biosynthesis via salvage pathway
Organism: Bacillus cereus (strain G9842)

Class: Purine metabolism

Sub-pathway: XMP from xanthine
Step 1 of 1: Xanthine phosphoribosyltransferase, gene xpt (BCG9842_B3719), UniProt B7IPE6, EC 2.4.2.22
  XMP + diphosphate = xanthine + 5-phospho-alpha-D-ribose 1-diphosphate [RHEA:10800]
  Location: Cytoplasm
  Evidence for the pathway: by sequence model
